Text mining of the figure suggests these Homo sapiens genes: TKT, FH, STS
Text mining of the figure suggests these Mus musculus genes: Tkt, fh, Ack, Acc, Tal, Padis1, Sts

Caption: Genes and enzymes involved in the resveratrol synthesis pathway. Dotted arrows refer to multiple steps. Genes and enzymes in blue are targets for overexpression. Genes and enzymes in red are targets for knockout or inhibition. 4CL: 4-coumaroyl-coA ligase, ACC: acetyl-CoA carboxylase, Acetyl-CoA: acetyl-coenzyme A, Acetyl-ACP: acetyl-acyl carrier protein, ACS: acetyl-CoA synthase, ACK: acetate kinase, ADH: alcohol dehydrogenases, ARO3/ARO4/ARO5: 3-deoxy- d-arabinoheptulosonate-7-phosphate (DAHP) synthase, ARO7: chorismate mutase, aroA: gene that encodes the 3-phospho-shikimate-1-carboxyvinyltransferase protein, aroB: gene that encodes the dehydroquinate synthase protein, aroC: gene that encodes the chorismate synthase protein, aroD: gene that encodes the dehydroquinate dehydratase protein, aroE: gene that encodes the shikimate dehydrogenase protein, aroG/aroF/aroH: genes that encode the DAHP synthase, aroK/aroL: genes that encode the shikimate kinase isoenzymes I/II, C4H: cinnamate 4-hydroxylase, DAHP: 3-deoxy-d arabinoheptulosonate 7-phosphate, DAHPS: 3-deoxy-d arabinoheptulosonate 7-phosphate (DAHP) synthase, E4P: erythrose 4-phosphate, fabB/fabF: genes that encode the beta-ketoacyl-acp synthase I/II protein, fabD: gene that encodes the malonyl-CoA-acyl carrier protein transacylase, fabH: gene that encodes 3-oxoacyl carrier protein synthase III, fbr: feedback resistant, Malonyl-CoA: malonyl-coenzyme A, Malonyl-ACP: malonyl-acyl carrier protein, MatB: malonyl-CoA synthetase, MatC: malonate carrier protein, PAD: phenyl acrylic acid decarboxylase, PAL: phenylalanine ammonia lyase, PEP: phosphoenolpyruvate, PEPS: phosphoenolpyruvate synthase, PTA: phosphate acetyltransferase, PYK, pyruvate kinase, STS: stilbene synthase, TAL: tyrosine ammonia-lyase, TKT: transketolase, tyrA/pheA: genes that encode the chorismate mutase protein, tyrB: gene that encodes the tyrosine aminotransferase.
Paper: Resveratrol Production in Yeast Hosts: Current Status and Perspectives. Gehad G. Ibrahim, et al. Biomolecules. 2021 Jun;11(6):830. PMC8226833, F3
Pathway figure: Resveratrol Production in Yeast Hosts: Current Status and Perspectives
